nkx2.2b (ZFIN:ZDB-GENE-050217-3)
Organism: Danio rerio
Type: Gene Ontology causal activity model

Annotated activities:
- nkx2.2b acts causally upstream of or within floor plate formation [mutant phenotype: PMID 17045256]
- nkx2.2b acts causally upstream of or within ventral spinal cord interneuron differentiation [genetic interaction: PMID 20610488]